Reaction: hexadecanoate + 1-18:1(9Z)-2-lysophosphatidylcholine = Phosphatidylcholine(18:1(9Z)/16:0) + H2O
Not balanced or not checked.

The same reaction in each source database:
- BiGG: H+ + Hexadecanoate (n-C16:0) + 1-18:1(9Z)-2-lysophosphatidylcholine = H2O H2O + Phosphatidylcholine(18:1(9Z)/16:0)

Names: Phospholipase A2 (18:1(9Z)/16:0) (phosphatidylcholine)

Source identifiers: BiGG PLA2PC_OLE_PALM_c
MetaNetX MNXR160917
